TUBGCP3: pathway-derived functional interactions
Reactome functional interaction network. Organism: Homo sapiens.

- TUBGCP3 is functionally linked, without direction, to [same complex, shared input] ACTR1A, AKAP9, ALMS1, CCP110, CDK1, CDK5RAP2, CEP131, CEP135, CEP152, CEP164, CEP192, CEP250, CEP290, CEP41, CEP43, CEP57, CEP63, CEP70, CEP72, CEP76, CEP78, CETN2, CKAP5, CLASP1, CNTRL, CPAP, CSNK1D, CSNK1E, DCTN1, DCTN2, DCTN3, DYNC1H1, DYNC1I2, DYNLL1, HAUS1, HAUS2, HAUS3, HAUS4, HAUS5, HAUS6, HAUS7, HAUS8, HSP90AA1, MAPRE1, NDE1, NEDD1, NEK2, NINL, NUMA1, ODF2, OFD1, PAFAH1B1, PCM1, PCNT, PLK1, PLK4, PPP2R1A, PRKACA, PRKAR2B, SDCCAG8, SFI1, SSNA1, TUBA1A, TUBA4A, TUBB, TUBB4A, TUBB4B, TUBG1, YWHAE, YWHAG.
- TUBGCP3 is functionally linked, without direction, to [same complex] MZT1, MZT2A, MZT2B, NME7, TUBG2, TUBGCP2, TUBGCP4, TUBGCP5, TUBGCP6.